RHEA:45244: (3E,5Z)-octadienoyl-CoA = (2E,4E)-octadienoyl-CoA

Left side:
- (3E,5Z)-octadienoyl-CoA [trans-3-cis-5-octadienoyl-CoA(4−)]: CHEBI:85108; formula C29H42N7O17P3S, charge -4; SMILES CC/C=C\C=C\CC(=O)SCCNC(=O)CCNC(=O)[C@H](O)C(C)(C)COP(=O)([O-])OP(=O)([O-])OC[C@H]1O[C@@H](n2cnc3c(N)ncnc32)[C@H](O)[C@@H]1OP(=O)([O-])[O-]
Right side:
- (2E,4E)-octadienoyl-CoA [trans,trans-octa-2,4-dienoyl-CoA(4−)]: CHEBI:62243; formula C29H42N7O17P3S, charge -4; SMILES CCC/C=C/C=C/C(=O)SCCNC(=O)CCNC(=O)[C@H](O)C(C)(C)COP(=O)([O-])OP(=O)([O-])OC[C@H]1O[C@@H](n2cnc3c(N)ncnc32)[C@H](O)[C@@H]1OP(=O)([O-])[O-]
Reaction SMILES (left to right): CC/C=C\C=C\CC(=O)SCCNC(=O)CCNC(=O)[C@H](O)C(C)(C)COP(=O)([O-])OP(=O)([O-])OC[C@H]1O[C@@H](N2C=NC3=C2N=CN=C3N)[C@H](O)[C@@H]1OP(=O)([O-])[O-]>>CCC/C=C/C=C/C(=O)SCCNC(=O)CCNC(=O)[C@H](O)C(C)(C)COP(=O)([O-])OP(=O)([O-])OC[C@H]1O[C@@H](N2C=NC3=C2N=CN=C3N)[C@H](O)[C@@H]1OP(=O)([O-])[O-]
Status: approved, chemically balanced.
Gene Ontology function: GO:0051750 delta(3,5)-delta(2,4)-dienoyl-CoA isomerase activity
Specific form of: a (3E,5Z)-dienoyl-CoA = a (2E,4E)-(5,6-saturated)-dienoyl-CoA (RHEA:45240)

Enzymes curated in Swiss-Prot (5 proteins, 5 organisms):
- Rattus norvegicus (Rat): Ech1, Delta(3,5)-Delta(2,4)-dienoyl-CoA isomerase, mitochondrial (Q62651; physiological direction left-to-right; experimental; PMID:11278886)
- Dictyostelium discoideum (Social amoeba): ech1, Delta(3,5)-Delta(2,4)-dienoyl-CoA isomerase, mitochondrial (Q54SS0; by similarity)
- Homo sapiens (Human): ECH1, Delta(3,5)-Delta(2,4)-dienoyl-CoA isomerase, mitochondrial (Q13011; physiological direction left-to-right; curator inference; PMID:26474213)
- Mus musculus (Mouse): Ech1, Delta(3,5)-Delta(2,4)-dienoyl-CoA isomerase, mitochondrial (O35459; physiological direction left-to-right; by similarity)
- Pongo abelii (Sumatran orangutan) (Pongo pygmaeus abelii): ECH1, Delta(3,5)-Delta(2,4)-dienoyl-CoA isomerase, mitochondrial (Q5RFG0; physiological direction left-to-right; by similarity)

Literature: PMID:11278886
